One subsystem of Published model iMP429_fixed, a genome-scale metabolic model of an organism that the file does not name: 3 reactions and 4 genes.
The model file names no subsystems; reactions are grouped by the subsystem or pathway that their identifiers have in BiGG, VMH, KEGG or MetaCyc, so a group may be only a fragment of its pathway.

- L-Histidine -> Ammonium + Urocanate in the cytosol. Histidine ammonia-lyase (EC 4.3.1.3), encoded by stu1313.
- H2O + Urocanate -> 4-Imidazolone-5-propanoate in the cytosol. urocanase (EC 4.2.1.49), encoded by stu1315.
- ATP(4-) + alpha-D-Ribose 5-phosphate <-> AMP + proton + 5-Phospho-alpha-D-ribose 1-diphosphate in the cytosol. phosphoribosylpyrophosphate synthetase (EC 2.7.6.1), encoded by stu0023 or stu1460.

Subsystem: Histidine metabolism